Pathway figure: Clinical drug therapies and biologicals currently used or in clinical trial to treat COVID-19
Paper: Clinical drug therapies and biologicals currently used or in clinical trial to treat COVID-19. Rory J. Malek, et al. Biomed Pharmacother. 2021 Dec;144:112276-112276. PMC8486678, F1
Possible Homo sapiens genes, matched automatically to the figure's text: ACE2, CTSL, TMPRSS2

Caption: Overview of the replication cycle of SARS-CoV-2. SARS-CoV-2 binds its cell receptor, ACE2, and enters with assistance from either cathepsin L (CTSL) or transmembrane serine protease 2 (TMPRSS2). The virus enters the cell either by the endocytic pathway or by directly fusing with the cell membrane. It replicates its RNA utilizing its encoded RNA-dependent RNA polymerase (RDRP, green circle), manufactures non-structural proteins, and produces structural proteins at the endoplasmic reticulum and in specialized double-membrane vesicles. The structural proteins traffic to the Golgi via the endoplasmic-reticulum-Golgi intermediate compartment (ERGIC) where they are assembled into a complete virion and exported out of the cell through the secretory pathway.
